# synaptotagmin-11
KEGG ortholog K19911
Symbol: SYT11

## Functional classification
* KEGG Orthology (KO) > Brite Hierarchies > Protein families: genetic information processing > Membrane trafficking
* Membrane trafficking > Exocytosis > Calcium ion-dependent exocytosis > Synaptotagmins

## Genes in model organisms
* Homo sapiens (human): SYT11
* Mus musculus (house mouse): Syt11
* Rattus norvegicus (rat): Syt11
* Danio rerio (zebrafish): syt11a, syt11b

## Cross-references
* GO: 0019905

## References
* Yilmaz M et al. Genetic variants of synaptic vesicle and presynaptic plasma membrane proteins in idiopathic generalized epilepsy. J Recept Signal Transduct Res 34:38-43 (2014) PMID:24164654
